# Sulfameter (USAN)
KEGG drug D02517
Also called: Sulfametoxydiazine (INN); Sulfamethoxypyrimidine; Sulla (TN)

## Properties
  Formula: C11H12N4O3S
  Exact mass: 280.0630
  Mol weight: 280.31

## Efficacy
  Antibacterial

## Targets
  dihydropteroate synthase

## Class
  Antibacterial
  DG01787  Sulfonamide antibacterial
  DG01786  Long-acting sulfonamide

## Classification
  Anatomical Therapeutic Chemical (ATC) classification > J ANTIINFECTIVES FOR SYSTEMIC USE > J01 ANTIBACTERIALS FOR SYSTEMIC USE > J01E SULFONAMIDES AND TRIMETHOPRIM > J01ED Long-acting sulfonamides > J01ED04 Sulfametoxydiazine
  Drug groups > Antibacterial > DG01787  Sulfonamide antibacterial > DG01786  Long-acting sulfonamide
  Antimicrobials > Antibacterials > Folic acid biosynthesis inhibitor > Long-acting sulfonamide

## Comment
  ATC code: J01ED04

## Cross-references
  CAS: 651-06-9
  PubChem: 17396691
  LigandBox: D02517
  NIKKAJI: J9.462E
